Organism: Homo sapiens
Source: MitoCarta3.0 (Rath et al. 2021, PMID:33174596)

Members (83):
- MRPL24: (matrix)
- MRPL39: (matrix)
- MRPS28: (matrix)
- MRPL11: (matrix)
- MRPL55: (matrix)
- MRPL50: (matrix)
- MRPS21: (matrix)
- MRPL57: (matrix)
- MRPS18A: (matrix)
- MRPL45: (matrix)
- MRPS33: (matrix)
- GADD45GIP1 (GADD45G interacting protein 1): (matrix)
- MRPL1: (matrix)
- MRPS9: (matrix)
- MRPL47: (matrix)
- MRPL3: (matrix)
- MRPS25: (matrix)
- MRPL38: (matrix)
- MRPL21: (matrix)
- MRPL36: (matrix)
- MRPL46: (matrix)
- MRPS30: (matrix)
- MRPL19: (matrix)
- MRPL40: (matrix)
- MRPS16: (matrix)
- MRPS22: (matrix)
- MRPS12: (matrix)
- MRPS14: (matrix)
- MRPL44: (matrix)
- MRPL53: (matrix)
- PTCD3 (pentatricopeptide repeat domain 3): (matrix)
- KGD4 (alpha-ketoglutarate dehydrogenase subunit 4): (matrix)
- MRPL15: (matrix)
- MRPL13: (matrix)
- MRPL58: (matrix)
- MRPL33: (matrix)
- MRPL2: (matrix)
- MRPL34: (matrix)
- MRPL10: (matrix)
- MRPS27: (matrix)
- MRPS18C: (matrix)
- MRPS24: (matrix)
- MRPL9: (matrix)
- MRPS31: (matrix)
- MRPS34: (matrix)
- MRPL42: (matrix)
- MRPL49: (matrix)
- MRPL16: (matrix)
- DAP3 (death associated protein 3): (matrix)
- MRPL27: (matrix)
- CHCHD1 (coiled-coil-helix-coiled-coil-helix domain containing 1): (inner membrane)
- MRPL12: (matrix)
- MRPL48: (matrix)
- MRPL32: (matrix)
- MRPL41: (matrix)
- MRPS26: (matrix)
- MRPL43: (matrix)
- MRPL51: (matrix)
- MRPL14: (matrix)
- MRPS2: (matrix)
- MRPL35: (matrix)
- MRPL37: (matrix)
- MRPS10: (matrix)
- MRPL30: (matrix)
- MRPS17: (matrix)
- MRPS23: (matrix)
- MRPS35: (matrix)
- MRPL28: (matrix)
- MRPL22: (matrix)
- MRPS18B: (matrix)
- MRPS15: (matrix)
- MRPS6: (matrix)
- MRPL18: (matrix)
- MRPL52: (matrix)
- MRPL23: (matrix)
- MRPL17: (matrix)
- MRPL4: (matrix)
- MRPL20: (matrix)
- AURKAIP1 (aurora kinase A interacting protein 1): (matrix)
- MRPS5: (matrix)
- MRPS7: (matrix)
- MRPS11: (matrix)
- MRPL54: (matrix)

Mitochondrial pathway: Mitochondrial ribosome
Parent terms: is a Translation
